Pathway figure: Ultra-low frequency magnetic energy focusing for highly effective wireless powering of deep-tissue implantable electronic devices
Paper: Ultra-low frequency magnetic energy focusing for highly effective wireless powering of deep-tissue implantable electronic devices. Yuanyuan Li, et al. Natl Sci Rev. 2024 May;11(5):nwae062. PMC11020258, F1
Possible Homo sapiens genes, matched automatically to the figure's text: ADRA1D, COIL, MTCO2P12, GPR162, NOC2L, TNFSF14, THOP1, LINC00273, TOP1, TOP1MT, TOP3A, TOP3B, TOP2A, TOP2B, MAX

Caption: (a1) System design of the ULFMEF developed for wireless charging of implantable electronic devices. The ULFMEF system consists of an IMER and an EMET. (a2) Schematic showing the typical working frequency of ULFMEF, compared to other wireless energy transfer methods such as electromagnetic radiation, electromagnetic resonance, electromagnetic induction, magnetoelectric material, ultrasound and near-infrared light effects. (b) Illustration of the working mechanism of the ULFMEF system applied for wireless electrical stimulation and light-induced optogenetic stimulation in deep tissues. (c) Structure diagram and physical photograph of the EMET, which utilized a motor to control the rotation of a magnet to generate a low-frequency magnetic field. (d) Schematic diagram and photograph of the IMER combined with a rectifier circuit. (e) Schematic diagram showing the external/internal magnetism synergistic electricity-generating process in a typical cycle and during multiple cycles. The electricity is generated in the IMER through two pathways, including EMET-induced Ee via an external pathway and MIFC-induced Ei via an internal pathway, respectively.
